Methylcobalamin + (2R,3R,5S)-2-(S-Pantetheinyl)-carbapenam-3-carboxylate + S-Adenosyl-L-methionine <=> Vitamin B12 + (2R,3R,5S,6R)-6-(Methyl)-2-(S-pantetheinyl)-carbapenam-3-carboxylate + 5'-Deoxyadenosine + L-Methionine
KEGG reaction R13414

Equation:
Methylcobalamin + (2R,3R,5S)-2-(S-Pantetheinyl)-carbapenam-3-carboxylate + S-Adenosyl-L-methionine <=> Vitamin B12 + (2R,3R,5S,6R)-6-(Methyl)-2-(S-pantetheinyl)-carbapenam-3-carboxylate + 5'-Deoxyadenosine + L-Methionine

Compounds:
S-Adenosyl-L-methionine (C00019, C15H22N6O5S)
L-Methionine (C00073, C5H11NO2S)
5'-Deoxyadenosine (C05198, C10H13N5O3)
Vitamin B12 (C05776, C62H88CoN13O14PR)
Methylcobalamin (C06453, C63H91CoN13O14P)
(2R,3R,5R)-2-(S-Pantetheinyl)-carbapenam-3-carboxylate (C22946)
(2R,3R,5S,6R)-6-(Methyl)-2-(S-pantetheinyl)-carbapenam-3-carboxylate (C22947, C19H31N3O7S)

Substrate-product pairs:
(2R,3R,5R)-2-(S-Pantetheinyl)-carbapenam-3-carboxylate / (2R,3R,5S,6R)-6-(Methyl)-2-(S-pantetheinyl)-carbapenam-3-carboxylate (RC03265)

Enzymes:
2-(S-pantetheinyl)-carbapenam-3-carboxylate methyltransferase (EC 2.1.1.394)

Comment:
the second step of three-step reaction (see R13357, R13182+R13414+R13183)
